Pathway figure: Close relationship between polyamine metabolism and gene methylation
Paper: Changes in Whole Blood Polyamine Levels and Their Background in Age-Related Diseases and Healthy Longevity. Kuniyasu Soda, et al. Biomedicines. 2023 Oct;11(10). PMC10604715, F6
Possible Homo sapiens genes, matched automatically to the figure's text: ODC1, SLC25A21, HOXD13, SFTPD, AMD1, DNMT1, DNMT3A, DNMT3B, DNMT3L

Caption: Close relationship between polyamine metabolism and gene methylation. SPM inhibits the polyamine synthesis enzymes, ODC and AdoMetDC. dcSAM inhibits DNMT activity. When dcSAM is reduced, the inhibitory effect of dcSAM on DNMT is reduced and DNMT is activated to regulate gene methylation. The solid arrows indicate the metabolic pathway, and the dashed black arrows indicate the transfer of methyl group from S-adenosylmethionine. The thick gray “T-bar” like lines indicate the inhibitory activity on target. Abbreviations: SPM, spermine; SPD, spermidine; ODC, ornithine decarboxylase; AdoMetDC, adenosylmethionine decarboxylase; dcSAM, decarboxylated S-adenosylmethionine; DNMT, DNA methyltransferase.
